CAV1-VDAC1-ESR1 complex

Organism: Homo sapiens

Subunits:
Caveolin-1 (CAV1, UniProt Q03135). May act as a scaffolding protein within caveolar membranes. Interacts directly with G-protein alpha subunits and can functionally regulate their activity (By similarity). Involved in the costimulatory signal essential for T-cell receptor (TCR)-mediated T-cell activation. Its binding to DPP4 induces T-cell proliferation and NF-kappa-B activation in a T-cell receptor/CD3-dependent manner. Recruits CTNNB1 to caveolar membranes and may regulate CTNNB1-mediated signaling through the Wnt pathway.
Estrogen receptor (ESR1, UniProt P03372). Nuclear hormone receptor. The steroid hormones and their receptors are involved in the regulation of eukaryotic gene expression and affect cellular proliferation and differentiation in target tissues. Can activate the transcriptional activity of TFF1
Voltage-dependent anion-selective channel protein 1 (VDAC1, UniProt P21796). Forms a channel through the mitochondrial outer membrane and also the plasma membrane. The channel at the outer mitochondrial membrane allows diffusion of small hydrophilic molecules; in the plasma membrane it is involved in cell volume regulation and apoptosis. It adopts an open conformation at low or zero membrane potential and a closed conformation at potentials above 30-40 mV. The open state has a weak anion selectivity whereas the closed state is cation-selective. May participate in the formation of the permeability transition pore complex (PTPC) responsible for the release of mitochondrial products that triggers apoptosis